Reaction: ATP + Arg-Pro-Arg-Thr-Ser-Ser-Phe-Ala <-> ADP + Arg-Pro-Arg-Thr-Ser-Ser-phosphate-Phe-Ala (SABIO-RK)

Homo sapiens: non-specific serine/threonine protein kinase (EC 2.7.11.1).
  - ATP + Arg-Pro-Arg-Thr-Ser-Ser-Phe-Ala => Arg-Pro-Arg-Thr-Ser-Ser-phosphate-Phe-Ala + ADP; rate law Michaelis-Menten; recombinant; pH 7.5, 30 °C; Vmax 5.083e-06 mol s^-1 g^-1, concentration(unknown compound) 3.333e-09 M s^-1, Km(Arg-Pro-Arg-Thr-Ser-Ser-Phe-Ala) 8e-06 M, concentration(ATP) 0.0001 M, concentration(Arg-Pro-Arg-Thr-Ser-Ser-Phe-Ala) 0 to 3e-05 M